Organism: Homo sapiens

Regulation collected from pathway and interaction resources:
Signalling regulators without a cited paper, each activates [this complex]: NCK1, NCK2 [KEGG-MEDICUS]

Intercellular roles and location: intracellular

Target: WASL+WIPF1
Identifier: complex of O00401_O43516